Geranylgeranyl-PP
Organism: Mus musculus

Receptors in cell-cell communication lists:
1. Ggps1 (Geranylgeranyl pyrophosphate synthase): listed by MEBOCOST; metabolite enzyme
2. Mvk (Mevalonate kinase): listed by MEBOCOST; metabolite enzyme